1'-Hydroxy-gamma-carotene (cpd14590) in ModelSEED biochemistry

formula C40H58O, charge 0, mass 554.0; SMILES CC1=C(/C=C/C(C)=C/C=C/C(C)=C/C=C/C=C(C)/C=C/C=C(C)/C=C/C=C(\C)CCCC(C)(C)O)C(C)(C)CCC1; InChIKey DROCAXVXABCPBS-BXJPXMKJSA-N

Synonyms: 1',2'-dihydro-beta,psi-caroten-1'-ol; 1'-OH-gamma-carotene; 1'-hydroxy-1',2'-dihydro-gamma-carotene

KEGG C15859; MetaCyc CPD-11446; ChEBI 80133

Formed in:
- H2O + gamma-Carotene <=> 1'-Hydroxy-gamma-carotene (rxn07347, EC 2.4.1.8, 3.2.1.20)
- Rhodopin + Acceptor <=> 1'-Hydroxy-gamma-carotene + Donor-H2 (rxn20997)
- Rhodopin => 1'-Hydroxy-gamma-carotene (rxn42260)
Consumed in:
- 1'-Hydroxy-gamma-carotene <=> 2 H+ + Myxocoxanthin (rxn07348, EC 1.14.99.-)
- 1'-Hydroxy-gamma-carotene => 1'-Hydroxy-gamma-carotene glucoside (rxn07377)
- H2O + 1'-Hydroxy-gamma-carotene <=> 4 H+ + plectaniaxanthin (rxn20998)
- 1'-Hydroxy-gamma-carotene => 1'-hydroxy-1',2'-dihydro-beta,psi-caroten-4'-one (rxn47752)
- 1'-Hydroxy-gamma-carotene + Sulfur-Acceptors <=> 2 H+ + Myxocoxanthin + Donor-H2 (rxn54645)
- 1'-Hydroxy-gamma-carotene + Acceptor <=> Myxocoxanthin + Donor-H2 (rxn59830)